EC 4.2.3.109: (-)-sabinene synthase (BRENDA)
Reaction: geranyl diphosphate = (-)-sabinene + diphosphate
Class: Lyases > Carbon-oxygen lyases > Acting on phosphates
Synonyms: TPS-sab
MetaCyc pathways: monoterpene biosynthesis

Protein in Picea sitchensis: studied in [Roach 2014]
Substrates and products in Picea sitchensis: geranyl diphosphate -> (-)-sabinene + diphosphate (product: wild-type produces 1.3% (+)-car-3-ene, 44.7% (-)-sabinene, 35.9% terpinolene) [Roach 2014]
KM in Picea sitchensis: 0.0202 mM for geranyl diphosphate (mutant A595G/F596L/L599F, 30°C, pH not specified in the publication) [Roach 2014]; 0.0316 mM for geranyl diphosphate (mutant F596L, 30°C, pH not specified in the publication) [Roach 2014]; 0.0357 mM for geranyl diphosphate (wild-type, 30°C, pH not specified in the publication) [Roach 2014]
kcat in Picea sitchensis: 0.0352 s-1 for geranyl diphosphate (mutant A595G/F596L/L599F, 30°C, pH not specified in the publication) [Roach 2014]; 0.0825 s-1 for geranyl diphosphate (mutant F596L, 30°C, pH not specified in the publication) [Roach 2014]; 0.545 s-1 for geranyl diphosphate (wild-type, 30°C, pH not specified in the publication) [Roach 2014]
kcat/KM in Picea sitchensis: 0.0017 mM-1 s-1 for geranyl diphosphate (mutant A595G/F596L/L599F, 30°C, pH not specified in the publication) [Roach 2014]; 0.0027 mM-1 s-1 for geranyl diphosphate (mutant F596L, 30°C, pH not specified in the publication) [Roach 2014]; 0.0153 mM-1 s-1 for geranyl diphosphate (wild-type, 30°C, pH not specified in the publication) [Roach 2014]
Localisation in Picea sitchensis: chloroplast [Roach 2014]
Variants in Picea sitchensis: A595G (shift in product profile, mutant produces 2.4% (+)-car-3-ene, 39% (-)-sabinene, 33.3% terpinolene) [Roach 2014]; A595G/F596L/L599F (shift in product profile, mutant produces 42.3% (+)-car-3-ene, 7.3% (-)-sabinene, 20.1% terpinolene) [Roach 2014]; F596E (shift in product profile, mutant produces 0.5% (+)-car-3-ene, 10.2% (-)-sabinene, 5.7% terpinolene, 70.9% limonene) [Roach 2014]; F596G (shift in product profile, mutant produces 10.0% (+)-car-3-ene, 11.2% (-)-sabinene, 17.3% terpinolene, 27.0% myrcene, 17.0% limonene) [Roach 2014]; F596H (shift in product profile, mutant produces 2.1% (+)-car-3-ene, 46.5% (-)-sabinene, 27.1% terpinolene) [Roach 2014]; F596L (shift in product profile, mutant produces 28.6% (+)-car-3-ene, 42.8% (-)-sabinene, 36.4% terpinolene) [Roach 2014]; F596R (inactive) [Roach 2014]; L599F (shift in product profile, mutant produces 1.5% (+)-car-3-ene, 20.2% (-)-sabinene, 32.2% terpinolene) [Roach 2014]; construction of a series of domain swaps and site-directed substitutions between (-)-sabinene synthase and (+)-3-carene synthase isoforms to explore which regions and specific amino acids of these enzymes affect the differences of their product profiles. The amino acid in position 596 is critical for product profiles dominated by or (-)-sabinene. A leucine in this position promotes formation of (+)-3-carene, whereas phenylalanine promotes (-)-sabinene [Roach 2014]; S589A (shift in product profile, mutant produces 1.2% (+)-car-3-ene, 42.9% (-)-sabinene, 35.5% terpinolene) [Roach 2014]
Names used in Picea sitchensis: TPS-sab [Roach 2014]

Protein in Conocephalum conicum: studied in [Adam 1998]
Substrates and products in Conocephalum conicum: geranyl diphosphate -> (-)-sabinene + diphosphate (product: sole products) [Adam 1998]
Metals and ions in Conocephalum conicum: Fe2+ (90% of the activity with Mg2+) [Adam 1998]; Mg2+ (divalent cation absolutely required, with Mg2+ preferred) [Adam 1998]; divalent cation absolutely required, with Mg2+ preferred. Activity with cations in decreasing order: Mg2+ > Fe2+ >Mn2+> Zn2+>Co2+ > Ni2+ >Cu2+ [Adam 1998]
KM in Conocephalum conicum: 0.004 mM for geranyl diphosphate (pH 7.0, 32°C) [Adam 1998]
Localisation in Conocephalum conicum: soluble [Adam 1998]
Source tissue in Conocephalum conicum: gametophyte [Adam 1998]
Molecular weight in Conocephalum conicum: 65000 Da (gel filtration) [Adam 1998]
pH optimum in Conocephalum conicum: 7.5 [Adam 1998]
pH range in Conocephalum conicum: 7.8 (80% of maximum activity) [Adam 1998]; 8 (80% of maximum activity) [Adam 1998]
pH stability in Conocephalum conicum: 7 (most stable at pH 7.0) [Adam 1998]
Purification in Conocephalum conicum: partial [Adam 1998]

Protein in Arabidopsis thaliana: TPS27 (P0DI76), TPS23 (P0DI77) (TPS23 (P0DI77): isoform 2) [Chen 2004]
Substrates and products in Arabidopsis thaliana: geranyl diphosphate + H2O -> (-)-sabinene + diphosphate (product: 52% 1,8-cineole plus 0.6% (+)-alpha-thujene, 1.9% (2)-(1S)-alpha-pinene, 14.5% (-)-sabinene, 7.8% (2)-(1S)-beta-pinene, 13.3% myrcene, 4.0% (2)-(4S)-limonene, (E)-2.7% beta-ocimene, 0.8% terpinolene, and 2.4% alpha-terpineol) [Chen 2004]; no substrate: farnesyl diphosphate [Chen 2004]
Metals and ions in Arabidopsis thaliana: Mg2+ (or Mn2+, absolutely required. Fully active at 40 mM) [Chen 2004]; Mn2+ (or Mg2+, absolutely required. Fully active at 1 mM) [Chen 2004]
KM in Arabidopsis thaliana: 0.0002 mM for geranyl diphosphate (temperature not specified in the publication, pH not specified in the publication) [Chen 2004]
kcat in Arabidopsis thaliana: 0.001 s-1 for geranyl diphosphate (temperature not specified in the publication, pH not specified in the publication) [Chen 2004]
Source tissue in Arabidopsis thaliana: epidermis (promoter activity is primarily found in the epidermis, cortex, and stele of mature primary and lateral roots, but not in the root meristem or the elongation zone) [Chen 2004]; root (promoter activity is primarily found in the epidermis, cortex, and stele of mature primary and lateral roots, but not in the root meristem or the elongation zone) [Chen 2004]; stele (promoter activity is primarily found in the epidermis, cortex, and stele of mature primary and lateral roots, but not in the root meristem or the elongation zone) [Chen 2004]
Subunits in Arabidopsis thaliana: x * 60000, SDS-PAGE [Chen 2004]
Molecular weight in Arabidopsis thaliana: 60000 Da (x * 60000, SDS-PAGE) [Chen 2004]
pH optimum in Arabidopsis thaliana: 8 [Chen 2004]
Cloning in Arabidopsis thaliana: expression in Escherichia coli [Chen 2004]

Protein in Pinus contorta: studied in [Savage 1994]
Substrates and products in Pinus contorta: geranyl diphosphate -> (-)-sabinene + diphosphate (product: products are 51.4% (-)-sabinene, 45.8% terpinolene, 2.8% alpha-pinene) [Savage 1994]
Metals and ions in Pinus contorta: Cs+ (or Rb+, K+, NH4+, required) [Savage 1994]; Fe2+ [Savage 1994]; K+ (or Rb+, Cs+, NH4+, required) [Savage 1994]; Mn2+ [Savage 1994]; divalent cation absolutely required, Mg2+ is ineffective. Monovalent cation absolutely required, Li+ and Na+ are ineffective [Savage 1994]; NH4+ (or Rb+, Cs+, K+, required) [Savage 1994]; Rb+ (or K+, Cs+, NH4+, required) [Savage 1994]
pH optimum in Pinus contorta: 7.8 [Savage 1994]
pH range in Pinus contorta: 6.6 (half-maximal activity) [Savage 1994]; 8.5 (half-maximal activity) [Savage 1994]

References:
[Adam 1998] Adam, K.P.; Croteau, R. Monoterpene biosynthesis in the liverwort Conocephalum conicum: demonstration of sabinene synthase and bornyl diphosphate synthase (1998), Phytochemistry, 49, 475-480.
[Savage 1994] Savage, T.J.; Ichii, H.; Hume, S.D.; Little, D.B.; Croteau, R. Monoterpene synthases from Gymnosperms and Angiosperms: stereospecificity and inactivation by cysteinyl- and arginyl-directed modifying reagents (1994), Arch. Biochem. Biophys., 269, 4012-4020.
[Chen 2004] Chen, F.; Ro, D.K.; Petri, J.; Gershenzon, J.; Bohlmann, J.; Pichersky, E.; Tholl, D. Characterization of a root-specific Arabidopsis terpene synthase responsible for the formation of the volatile monoterpene 1,8-cineole (2004), Plant Physiol., 135, 1956-1966.
[Roach 2014] Roach, C.R.; Hall, D.E.; Zerbe, P.; Bohlmann, J. Plasticity and evolution of (+)-3-carene synthase and (-)-sabinene synthase functions of a Sitka spruce monoterpene synthase gene family associated with weevil resistance (2014), J. Biol. Chem., 289, 23859-23869.